EC 4.2.1.B5: omega5(Z)-etheroleic acid synthase (BRENDA)
Reaction: (9Z,11E,13S)-13-hydroperoxy-9,11-octadecadienoate = (9Z,11E)-12-[(1Z)-hex-1-en-1-yloxy]dodeca-9,11-dienoic acid + H2O
Class: Lyases > Carbon-oxygen lyases > Hydro-lyases

Hamberg, M. A pathway for biosynthesis of divinyl ether fatty acids in green leaves (1998), Lipids, 33, 1061-1071.
Organisms: Ranunculus acris
Substrates and products: (9Z,11E,13S)-13-hydroperoxy-9,11-octadecadienoate -> (9Z,11E)-12-[(1Z)-hex-1-en-1-yloxy]dodeca-9,11-dienoic acid + H2O (product: i.e. omega5(Z)-etheroleic acid); (9Z,11E,13S,15Z)-13-hydroperoxy-9,11,15-octadecatrienoate -> (9Z,11E)-12-[(1Z,3Z)-hexa-1,3-dien-1-yloxy]dodeca-9,11-dienoic acid + H2O (no activity with (9Z,11E,13R,15Z)-13-hydroperoxy-9,11,15-octadecatrienoate; product: i.e. omega5(Z)-etherolenic acid); no activity with (9S)-hydroperoxides
Function: physiological function (the enzyme is involved in the pathway for biosynthesis of divinyl ether fatty acids in green leaves of Ranunculus acris)
Source tissue: leaf

Hamberg, M. Biosynthesis of new divinyl ether oxylipins in Ranunculus plants (2002), Lipids, 37, 427-433.
Organisms: Ranunculus acris
Reaction and mechanism: (9Z,11E,13S)-13-hydroperoxy-9,11-octadecadienoate = (9Z,11E)-12-[(1Z)-hex-1-en-1-yloxy]dodeca-9,11-dienoic acid + H2O (stereospecific removal of the pro-S hydrogen and retention of the pro-R hydrogen)
Substrates and products: (9Z,11E,13S)-13-hydroperoxy-9,11-octadecadienoate -> (9Z,11E)-12-[(1Z)-hex-1-en-1-yloxy]dodeca-9,11-dienoic acid + H2O (stereospecific removal of the pro-S hydrogen and retention of the pro-R hydrogen; product: i.e. omega5(Z)-etheroleic acid)
Source tissue: leaf